Text mining of the figure suggests these Mus musculus genes: Mch, Ubc, Hgs

Caption: . TSG101 reporter cell lines to investigate protein delocalization. (A) The UBC-TSG101-HGS pathway is involved in endosomal sorting and exosome formation by linking mono-Ubc proteins to the ESCRT system. Mono-Ubc MLL fusion proteins may therefore lead to a translocation of TSG101 into the nucleus. This may cause a downregulation of p53 and a block of p21 transcription which results e.g. in enhanced growth properties. (B) First experiments with TSG101 sensor proteins (TSG101::mCh and TSG101::GFP) and co-transfected MLL fusions. Stable cell lines were selected and the expression of all four MLL fusion proteins was induced by Doxyxcycline for 48 hr. Translocations of cytosolic TSG101 into the nucleus was observed upon transfection with different MLL fusions (mCh::MLL-SMAP1, mCh::MLL-LASP1, GFP::SMAP1-MLL); solely GFP::LASP1-MLL remained in the golgi apparatus, however, was colocalizing again with the corresponding sensor protein.
Paper: Systematic Classification of Mixed-Lineage Leukemia Fusion Partners Predicts Additional Cancer Pathways. Rolf Marschalek. Ann Lab Med. 2016 Mar;36(2):85-100. PMC4713862, F7
Pathway figure: Systematic Classification of Mixed-Lineage Leukemia Fusion Partners Predicts Additional Cancer Pathways
